Organism: Chromohalobacter israelensis (strain ATCC BAA-138 / DSM 3043 / CIP 106854 / NCIMB 13768 / 1H11) (Chromohalobacter salexigens)

Sub-pathway: 5-amino-1-(5-phospho-D-ribosyl)imidazole from N(2)-formyl-N(1)-(5-phospho-D-ribosyl)glycinamide
Step 2 of 2: Phosphoribosylformylglycinamidine cyclo-ligase, gene purM (Csal_2112), UniProt Q1QVP5, EC 6.3.3.1
  2-formamido-N(1)-(5-O-phospho-beta-D-ribosyl)acetamidine + ATP = 5-amino-1-(5-phospho-beta-D-ribosyl)imidazole + ADP + phosphate + H(+) [RHEA:23032]
  Location: Cytoplasm
  Evidence for the pathway: by sequence model

Sub-pathway: 5-amino-1-(5-phospho-D-ribosyl)imidazole-4-carboxamide from 5-amino-1-(5-phospho-D-ribosyl)imidazole-4-carboxylate
Step 1 of 2: Phosphoribosylaminoimidazole-succinocarboxamide synthase, gene purC (Csal_2813), UniProt Q1QTP9, EC 6.3.2.6
  5-amino-1-(5-phospho-D-ribosyl)imidazole-4-carboxylate + L-aspartate + ATP = (2S)-2-[5-amino-1-(5-phospho-beta-D-ribosyl)imidazole-4-carboxamido]succinate + ADP + phosphate + 2 H(+) [RHEA:22628]
  Evidence for the pathway: by sequence model

Pathway: IMP biosynthesis via de novo pathway (purine metabolism) in Chromohalobacter israelensis (strain ATCC BAA-138 / DSM 3043 / CIP 106854 / NCIMB 13768 / 1H11) (Chromohalobacter salexigens).
